# SLC1A1
Organism: Homo sapiens

Complexes listed under this subunit:
SLC1A1 x3 [PDB; PDB:8cui, PDB:9d67, PDB:6x3f, PDB:6x3e, PDB:9d66, PDB:6x2l, PDB:7nsg, PDB:6s3q]